Pathway figure: Crosstalk among autophagy, apoptosis, and pyroptosis in cardiovascular disease
Paper: The crosstalk among autophagy, apoptosis, and pyroptosis in cardiovascular disease. Lin Cong, et al. Front Cardiovasc Med. 2022;9:997469. PMC9650365, F1
Candidate Homo sapiens genes, from OCR of the figure and alias matching: ATG5, ATG3, BAX, MTOR, ATG4D, ULK1, ATG12

Caption: The crosstalk between autophagy and apoptosis. (1) Atg5, Atg12, and Atg16L combine to form a complex, activating LC3-I to LC3-II. Then LC3-II fuses with the autophagic outer membrane to promote the development of autophagy. In addition, the unconjugated Atg5 is cleaved by calpain, and its product, Atg5tN, naturally enters the mitochondria. Subsequently, in the mitochondria, Atg5tN mediates the release of Cyt-c by interacting with BCL-2 proteins, thereby promoting apoptosis. Full-length Atg4D promotes apoptosis, and ΔN63 Atg4D gains GABARAP-L1 coupling autophagy with apoptosis; (2) The PI3K/AKT/mTOR pathway can inhibit both autophagy and apoptosis; (3) Beclin-1 in the endoplasmic reticulum can promote the occurrence of autophagy, but when combined with Bcl-2, it can inhibit autophagy. The cleaved Beclin-1 by Caspase-3 can be translocated to mitochondria, triggering apoptosis; (4) p53 in mitochondria can combine with Bcl-2 to promote apoptosis. p53 in the nucleus promotes autophagy through the mTOR pathway, and p53 in the cytoplasm inhibits autophagy by interacting with FIP200. (5) Deletion of ATG5 and ATG3 inhibits autophagy and apoptosis, and caspase-3 cleaves Beclin-1 to promote apoptosis. ↑ induce; ⟂ inhibit.
